Organism: Homo sapiens
Source: Almen2009, functional category of intercellular communication
Parent category: matrix adhesion

Members (5):
SGCA, SGCB, SGCD, SGCG, SGCZ

Category: sarcoglycan